Reaction: O2 + Cholesterol + Reduced adrenal ferredoxin <-> H2O + Oxidized adrenal ferredoxin + 4-Methylpentanal + Pregnenolone (SABIO-RK)
MetaNetX Reaction: MNXR151514

Bos taurus: cholesterol monooxygenase (side-chain-cleaving) (EC 1.14.15.6), CYP11A1 (P00189). Source: Stripping down the mitochondrial cholesterol hydroxylase system, a kinetics study (PMID 15181009).
  Cholesterol + Reduced adrenal ferredoxin + O2 => Oxidized adrenal ferredoxin + H2O + Pregnenolone + 4-Methylpentanal; tissue adrenal gland; concentration(Reduced adrenal ferredoxin) 2e-07 to 3.2e-06 M, concentration(Cholesterol) 0.0001 M, kcat/Km(Cholesterol) 3400 M^-1 s^-1, concentration(Enzyme) 5e-07 M
Bos taurus: cholesterol monooxygenase (side-chain-cleaving) (EC 1.14.15.6), CYP11A1 (P00189). Source: A novel pathway for sequential transformation of 7-dehydrocholesterol and expression of the P450scc system in mammalian skin (PMID 15511223).
  Cholesterol + Reduced adrenal ferredoxin + O2 => Oxidized adrenal ferredoxin + Pregnenolone + 4-Methylpentanal + H2O; tissue adrenal gland; pH 7.4, 37 °C; Km(Cholesterol) 0.078 ± 0.011 mol/mol, kcat 0.655 ± 0.02833 s^-1, concentration(Reduced adrenal ferredoxin) 6.5e-06 M, concentration(unknown compound) 1e-06 M, specific concentration(Cholesterol) 0.2 mol/mol, kcat/Km(Cholesterol) 8.4 mol s^-1 mol^-1
Homo sapiens: cholesterol monooxygenase (side-chain-cleaving) (EC 1.14.15.6), CYP11A1 (P05108). Source: A novel pathway for sequential transformation of 7-dehydrocholesterol and expression of the P450scc system in mammalian skin (PMID 15511223).
  O2 + Reduced adrenal ferredoxin + Cholesterol => 4-Methylpentanal + H2O + Oxidized adrenal ferredoxin + Pregnenolone; tissue placenta; recombinant; pH 7.4, 37 °C; kcat/Km(Cholesterol) 1.933 mol s^-1 mol^-1, concentration(unknown compound) 1e-06 M, kcat 0.001717 ± 0.0001 s^-1, specific concentration(Cholesterol) 0.2 mol/mol, concentration(Reduced adrenal ferredoxin) 6.5e-06 M, Km(Cholesterol) 0.164 ± 0.009 mol/mol